Organism: Homo sapiens
Source: CollecTRI2 (part 1 of 3)
Regulator class: DNA-binding transcription factor
Content: signed links from curated resources and from text mining of abstracts (ExTRI2); counts in brackets are statements of an increase or a decrease

Activated targets (424):
- ABCA1: ExTRI2, GEREDB, NTNU Curated (41 up, 0 down); PMID 12595494, 20346718, 18498712, 18758514, 16530456, 19201410, 20606297, 17026988 and 31 more
- ABCA12: ExTRI2, NTNU Curated (4 up, 0 down); PMID 17611579, 19429679
- ABCB11: ExTRI2; PMID 22665165
- ABCB4: ExTRI2, GEREDB, NTNU Curated (6 up, 0 down); PMID 12381268, 24122873, 27193034, 30964181, 22665165, 25678132, 32376413
- ABCB5: NTNU Curated; PMID 24122873
- ABCC2: ExTRI2; PMID 27193034, 21381897, 28216505, 26449539
- ABCC4: ExTRI2 (7 up, 0 down); PMID 30556891, 16467456, 24902864, 26102310, 26491233, 30046765
- ABCD2 (ATP binding cassette subfamily D member 2): ExTRI2, TFactS, GEREDB, NTNU Curated (9 up, 0 down); PMID 14654352, 17686565, 11422379, 15489218
- ABCG1: ExTRI2 (2 up, 0 down); PMID 26923628, 23634230, 29859525, 29995422, 15922656
- ABCG2: ExTRI2, NTNU Curated (6 up, 1 down); PMID 16785230, 22266374, 36414374, 34756920
- ABCG5: ExTRI2; PMID 22665165, 28973556, 30939745
- ABCG8 (ATP binding cassette subfamily G member 8): ExTRI2; PMID 22665165, 28973556
- ACAA1: ExTRI2; PMID 27071702, 11418601, 23567314, 27110435, 28684700
- ACAA2: ExTRI2; PMID 30611723, 29042644, 34634362, 20118634
- ACADL: ExTRI2, TRRUST; PMID 20110263, 34477461, 19427351, 17182804, 19641651, 21880953, 36425583, 17352811 and 4 more
- ACADM: ExTRI2, NTNU Curated (6 up, 5 down); PMID 16492688, 30138942, 18162196, 20637825, 17182804, 24329695, 21896918, 15018640 and 29 more
- ACADS: ExTRI2 (3 up, 0 down); PMID 26989860, 25753319, 33184849
- ACADVL: ExTRI2; PMID 29879903, 10913035, 36728683
- ACBD3: ExTRI2; PMID 29018509
- ACE2: ExTRI2 (2 up, 0 down); PMID 7543283, 32968798
- ACOT1: ExTRI2 (9 up, 1 down); PMID 23967086, 17485727, 22237054, 16428347, 18974273, 26168851, 15007068, 32693899 and 4 more
- ACOT13: ExTRI2, GEREDB (2 up, 0 down); PMID 19405909
- ACOT2: ExTRI2, GEREDB (6 up, 0 down); PMID 17438340, 15292030, 16985257, 21161181, 26168851, 30685923, 32381429, 10787442
- ACOX1: ExTRI2, TRRUST, NTNU Curated, DoRothEA_A (35 up, 2 down); PMID 20110263, 16828988, 7635967, 9556573, 8567672, 35483558, 23967086, 22591204 and 75 more
- ACSL1: ExTRI2, TRRUST, SIGNOR, NTNU Curated, DoRothEA_A (11 up, 4 down); PMID 17150915, 10777552, 19710929, 23426369, 25592151, 30683668, 10600944, 7642600 and 8 more
- ACSL3: ExTRI2; PMID 37556076, 27042269, 6554758
- ACSL5: ExTRI2 (2 up, 0 down); PMID 35483558, 26449539
- ADAM10: ExTRI2 (8 up, 0 down); PMID 33417226, 34522714, 26080426, 36682514
- ADIPOQ: ExTRI2, NTNU Curated (27 up, 6 down); PMID 12829629, 17194889, 21325106, 35354667, 25286082, 19039651, 24972069, 37556076 and 30 more
- ADIPOR2: ExTRI2 (5 up, 2 down); PMID 19336949, 28486193, 15824748, 33581653, 14715259, 16740970, 35651050, 29197627
- ADRB1: ExTRI2; PMID 16461373
- ADTRP (androgen dependent TFPI regulating protein): ExTRI2; PMID 34288722
- AGRP: ExTRI2; PMID 20032461
- AGXT: ExTRI2; PMID 20851774, 21732532
- AHR (aryl hydrocarbon receptor): ExTRI2, NTNU Curated (7 up, 0 down); PMID 17963696, 12706301, 37332337, 24950685
- AKR1A1: ExTRI2; PMID 31018006
- AKR1B1: ExTRI2; PMID 18433791
- AKR1C2: ExTRI2; PMID 15936983
- AKT1: ExTRI2 (5 up, 4 down); PMID 16707598, 37353066, 18509489, 26623927, 26861490, 37689723, 29142602, 33772142 and 2 more
- ALAD: ExTRI2, GEREDB (2 up, 0 down); PMID 19289130
- ALAS1: ExTRI2, NTNU Curated (2 up, 0 down); PMID 19289130, 19710929, 21077284
- ALDH3A1: ExTRI2; PMID 12604186, 17998271
- ALDH3A2: ExTRI2, GEREDB (3 up, 1 down); PMID 19860831, 20032461, 19805517, 26032512, 27547594
- ALDH9A1: ExTRI2; PMID 22285688, 25012467
- ALPP: ExTRI2; PMID 25170294
- ANG: NTNU Curated; PMID 15067378
- ANGPTL4: ExTRI2, TRRUST, NTNU Curated, DoRothEA_A (13 up, 2 down); PMID 12099716, 15190076, 31163275, 20846954, 15051727, 35737152, 27697477, 27865799 and 21 more
- AP2A2: ExTRI2; PMID 22160327, 31533003, 33613670
- APOA1: ExTRI2, GOA, GEREDB, NTNU Curated, DoRothEA_A (55 up, 11 down); PMID 9748239, 20371549, 16530456, 16492688, 12882972, 9694537, 7983038, 27071702 and 50 more
- APOA2: ExTRI2, GEREDB, NTNU Curated (14 up, 2 down); PMID 10774955, 7635967, 12118000, 30500605, 10955810, 11897617, 9808609, 33496266 and 4 more
- APOA4: ExTRI2, HTRI, TRRUST, NTNU Curated, DoRothEA_A (5 up, 0 down); PMID 19433068, 17904533
- APOA5: ExTRI2, TRRUST, NTNU Curated, DoRothEA_A (17 up, 1 down); PMID 16448983, 12709436, 15781255, 16570166, 37213709, 19362162, 12637506, 16954607 and 9 more
- AQP3: ExTRI2, SIGNOR (6 up, 0 down); PMID 17150915, 28595905, 21457357, 32003033
- AQP7: ExTRI2, GEREDB (6 up, 0 down); PMID 17245390, 36176635, 36193053, 27110435
- ATF3: ExTRI2; PMID 10964678
- ATP2A2: ExTRI2, NTNU Curated (2 up, 0 down); PMID 22240811, 12439634, 12025461
- B2M: ExTRI2; PMID 35173763
- B3GAT2: ExTRI2; PMID 27681103
- BAX: ExTRI2, GEREDB (4 up, 1 down); PMID 12663131, 23889688, 18848838, 12805935, 20840470, 27738712
- BBOX1: ExTRI2; PMID 21549104, 22285688, 25012467
- BDNF: ExTRI2 (6 up, 2 down); PMID 37381721, 29722018, 32315292, 35625650, 37626746, 26118928, 28346830, 32426424 and 1 more
- BMAL1: ExTRI2, SIGNOR, NTNU Curated (4 up, 0 down); PMID 16556735, 28585194, 24693278, 16020918, 19401184
- BMP2 (bone morphogenetic protein 2): ExTRI2 (5 up, 0 down); PMID 31607484
- BNIP3: ExTRI2; PMID 36081929
- BRS3: ExTRI2, GEREDB, NTNU Curated (7 up, 0 down); PMID 17355223
- BTG2: ExTRI2; PMID 29385670
- C1QTNF1: ExTRI2; PMID 27175610
- C3: ExTRI2, NTNU Curated (2 up, 0 down); PMID 23168409
- CA12 (carbonic anhydrase 12): ExTRI2; PMID 26449539
- CA4: ExTRI2; PMID 33035636
- CA9: ExTRI2; PMID 23372804
- CASP2: ExTRI2, GEREDB; PMID 12663131
- CAT: ExTRI2, GEREDB (20 up, 2 down); PMID 19531609, 17671096, 19188468, 27611371, 22435679, 18948393, 21618160, 24024139 and 6 more
- CBS: ExTRI2; PMID 23472083
- CCL22: ExTRI2 (2 up, 1 down); PMID 25117529, 21085923
- CCNA1: ExTRI2; PMID 37193756
- CCR4: ExTRI2; PMID 27613402
- CCR8 (C-C motif chemokine receptor 8): ExTRI2; PMID 27613402
- CD36: ExTRI2, TRRUST, GEREDB, NTNU Curated, DoRothEA_A (17 up, 1 down); PMID 16713233, 20110263, 9642225, 11867619, 16890192, 16556603, 12118000, 12419306 and 16 more
- CDH15: ExTRI2; PMID 27207533, 28855630, 29911994
- CDK1: ExTRI2; PMID 9855014, 19176532
- CDK4: ExTRI2; PMID 9855014
- CDK5: ExTRI2; PMID 30157453
- CEBPG: ExTRI2; PMID 21350315
- CES1: ExTRI2; PMID 14642773, 11409902, 30685356
- CETP: ExTRI2, TRRUST, GEREDB (7 up, 0 down); PMID 18481130, 19930639
- CHGA: ExTRI2; PMID 31680002
- CIDEA (cell death inducing DFFA like effector a): ExTRI2, GEREDB, NTNU Curated (3 up, 0 down); PMID 17462989, 25644347, 29455954
- CIDEC: ExTRI2 (3 up, 0 down); PMID 25418138, 26770990, 22790028, 28007964, 37395319
- CLDN1: ExTRI2; PMID 38012857
- CLOCK: ExTRI2; PMID 34722605, 19056852
- CMKLR1: NTNU Curated; PMID 20663411
- CNR2: ExTRI2 (2 up, 0 down); PMID 28336953, 24961101
- COX7A1: ExTRI2; PMID 29455954
- CPOX: ExTRI2, GEREDB (2 up, 0 down); PMID 19289130
- CPT1A: ExTRI2, TRRUST, SIGNOR, GEREDB, NTNU Curated, DoRothEA_A (45 up, 4 down); PMID 17150915, 20638986, 16177188, 20656057, 24146969, 15356291, 15489052, 18566121 and 93 more
- CPT1B: ExTRI2, NTNU Curated (22 up, 4 down); PMID 19233164, 9726988, 10862787, 11371554, 27071702, 19773084, 30138942, 15356291 and 36 more
- CPT1C: ExTRI2 (4 up, 0 down); PMID 28334197, 34424821, 9830040
- CPT2 (carnitine palmitoyltransferase 2): ExTRI2 (3 up, 0 down); PMID 36533672, 30689650, 34821687, 29018509, 26875495, 19805517, 38171466, 30680004 and 9 more
- CREB1: ExTRI2 (4 up, 1 down); PMID 23972989, 26118928, 27748752, 30012602, 29722018, 25575492
- CREB3L3: ExTRI2, GEREDB, NTNU Curated (4 up, 0 down); PMID 20006574, 19710929
- CRP: ExTRI2, GEREDB, NTNU Curated (2 up, 4 down); PMID 12393563, 26497374, 17001213, 24378001, 24599720
- CRY1 (cryptochrome circadian regulator 1): ExTRI2; PMID 34722605
- CS: ExTRI2; PMID 22100307, 16531567
- CTF1: ExTRI2 (2 up, 0 down); PMID 33047392
- CTSL: ExTRI2, NTNU Curated; PMID 21700710, 9242684
- CUBN: ExTRI2, NTNU Curated (2 up, 0 down); PMID 23773363
- CXCR4: ExTRI2 (2 up, 0 down); PMID 18779872, 27613402
- CYP11A1: ExTRI2; PMID 23358192, 30149370, 31809938
- CYP11B2: ExTRI2; PMID 29222092
- CYP1A1: ExTRI2, HTRI, TRRUST, GEREDB, NTNU Curated, DoRothEA_A (12 up, 1 down); PMID 15521013, 21304969, 16137816, 19710929, 17955387, 15127182
- CYP1A2: ExTRI2 (2 up, 1 down); PMID 16552476, 17967931, 23948738, 37654459, 25350237
- CYP1B1: ExTRI2 (4 up, 0 down); PMID 31775380, 32385743, 12706301
- CYP2A13: ExTRI2; PMID 30154104, 11803135
- CYP2C8: ExTRI2 (6 up, 0 down); PMID 26582990, 26467040, 25824487, 26994748
- CYP2E1: ExTRI2 (2 up, 1 down); PMID 23497035, 11164737, 28385499, 14584603, 25350237
- CYP2J2: ExTRI2 (2 up, 0 down); PMID 31671426
- CYP3A4 (cytochrome P450 family 3 subfamily A member 4): ExTRI2, NTNU Curated (7 up, 4 down); PMID 23295386, 11950789, 26582990, 25461249, 21381897, 22510778, 25824487, 29883717 and 11 more
- CYP3A5: ExTRI2; PMID 26449539
- CYP4A11 (cytochrome P450 family 4 subfamily A member 11): ExTRI2, GEREDB, NTNU Curated, DoRothEA_A (44 up, 4 down); PMID 17405874, 16552476, 11950789, 19366684, 11101007, 9354589, 16675513, 12829994 and 59 more
- CYP4A22: ExTRI2, GEREDB; PMID 20594415, 12127257, 12464261
- CYP4B1 (cytochrome P450 family 4 subfamily B member 1): ExTRI2; PMID 10644750
- CYP4Z1: ExTRI2; PMID 31163124
- CYP8B1: ExTRI2 (3 up, 1 down); PMID 23200860, 29175453, 35131436, 35957896, 25678132, 28091360, 10867000
- DBI: ExTRI2, GEREDB, NTNU Curated (11 up, 0 down); PMID 16411019, 12015306, 15611101, 27042269, 23238934
- DBN1: ExTRI2; PMID 28385499
- DCX: ExTRI2 (5 up, 0 down); PMID 34744082
- DDI1 (DDI proteasomal shuttling factor 1): ExTRI2; PMID 32839439
- DECR1: ExTRI2; PMID 20118634
- DEFB1: ExTRI2 (2 up, 0 down); PMID 25881202
- DEFB103B: ExTRI2; PMID 25312644
- DEFB4A: ExTRI2; PMID 25312644
- DGAT1: ExTRI2 (3 up, 2 down); PMID 23417480, 29440457, 17307376, 22918576, 30680004, 20042322, 24273168
- DGKZ (diacylglycerol kinase zeta): ExTRI2; PMID 21183507
- DLG4: ExTRI2 (2 up, 0 down); PMID 35367313, 28346830
- DNM3: ExTRI2; PMID 29862267, 25876995
- E2F8: ExTRI2; PMID 35479397
- ECH1: ExTRI2; PMID 37213709, 34821687, 26168851, 20118634
- EGFR: ExTRI2 (3 up, 2 down); PMID 26493292, 27256981, 15363585, 29435005, 15302862, 12966092
- EHHADH: ExTRI2, GEREDB (4 up, 0 down); PMID 12189208, 35035496, 7852859, 22534643, 34695511, 12127257, 36176635, 29042644 and 4 more
- ELOVL1: GEREDB; PMID 15654130
- ELOVL3: ExTRI2, NTNU Curated (5 up, 0 down); PMID 22436697, 15855229, 32381429, 29455954
- ELOVL5: ExTRI2, TFactS, GEREDB (5 up, 0 down); PMID 16564093, 15654130, 16790840, 24814977, 31388404, 30312437
- ELOVL6: ExTRI2, TFactS, GEREDB (4 up, 0 down); PMID 16564093, 15654130, 16790840, 34099540, 36313074
- EP300: ExTRI2; PMID 38085933
- ESRRA (estrogen related receptor alpha): ExTRI2; PMID 31430204
- FA2H: ExTRI2 (8 up, 0 down); PMID 25291031, 32798015, 30553767, 35370244
- FABP1: ExTRI2, NTNU Curated, DoRothEA_A (42 up, 6 down); PMID 19710929, 23318274, 9276450, 12479582, 15337740, 11284737, 27071702, 16950764 and 35 more
- FABP3 (fatty acid binding protein 3): ExTRI2, TFactS, NTNU Curated, DoRothEA_A (6 up, 0 down); PMID 16936205, 15833283, 19641651, 20950277, 21099311, 21136721, 36276446, 30592062
- FABP4: ExTRI2, TRRUST, NTNU Curated (11 up, 0 down); PMID 19717768, 17541509, 36523338, 31159145, 31771164, 22237054, 35866401, 30519272 and 18 more
- FABP5: ExTRI2 (2 up, 0 down); PMID 31944767, 19960455, 21099311, 31357780, 30701334
- FABP6 (fatty acid binding protein 6): ExTRI2, GEREDB, NTNU Curated (4 up, 0 down); PMID 15936983
- FABP7: ExTRI2; PMID 23284888, 32381429
- FADS1: ExTRI2, TFactS, GEREDB (8 up, 0 down); PMID 11792729, 16790840, 31388404, 31509781, 26449539, 29956189
- FADS2: ExTRI2, TFactS, GEREDB, NTNU Curated, DoRothEA_A (16 up, 1 down); PMID 15189125, 12562861, 11792729, 31388404, 16106047, 35027921, 31509781, 27042269 and 7 more
- FADS3: ExTRI2; PMID 16216487
- FBP2: ExTRI2; PMID 19710929
- FDPS: ExTRI2, GEREDB (4 up, 0 down); PMID 15084352, 12388208
- FGF21: ExTRI2, GEREDB, NTNU Curated (94 up, 10 down); PMID 19401423, 24424044, 20236931, 24885573, 17601491, 18840432, 31163275, 35749940 and 97 more
- FGFR1: ExTRI2; PMID 32195457
- FLG2: ExTRI2; PMID 34354585
- FOXP3: ExTRI2, GEREDB (6 up, 0 down); PMID 21057085, 37928539, 30557558
- FURIN: ExTRI2, GEREDB (2 up, 0 down); PMID 18245819
- G0S2: ExTRI2, TRRUST, NTNU Curated; PMID 20110263, 16086669
- GADD45B (growth arrest and DNA damage inducible beta): ExTRI2, NTNU Curated (6 up, 0 down); PMID 23939942, 27233605
- GAL3ST1: ExTRI2 (6 up, 0 down); PMID 23065187, 22645601, 30531843
- GAP43 (growth associated protein 43): ExTRI2; PMID 17683485
- GAST: ExTRI2 (4 up, 2 down); PMID 31794424, 16099866, 15177943
- GCH1: ExTRI2 (2 up, 0 down); PMID 31676569, 22190909
- GCK: ExTRI2; PMID 34458345, 19039651, 27925195
- GCLC: ExTRI2, NTNU Curated (2 up, 0 down); PMID 20420805
- GDF11: ExTRI2 (2 up, 0 down); PMID 33728018
- GDNF: ExTRI2 (3 up, 0 down); PMID 33514677, 28346830
- GIPR: ExTRI2; PMID 12475913
- GK: ExTRI2, NTNU Curated (6 up, 0 down); PMID 15232616, 17646210, 23463119, 29534587, 25784555
- GLP1R: ExTRI2 (3 up, 0 down); PMID 23827952, 20972533
- GLRX: NTNU Curated; PMID 20420805
- GOT1: ExTRI2, GEREDB, NTNU Curated (7 up, 0 down); PMID 14698034, 9776557, 33915296
- GOT2: ExTRI2 (3 up, 0 down); PMID 27591312, 9707502, 16484294, 27997977
- GPAM: ExTRI2; PMID 25477377
- GPAT3 (glycerol-3-phosphate acyltransferase 3): ExTRI2; PMID 26449539
- GPD1: ExTRI2, NTNU Curated (2 up, 0 down); PMID 15232616, 25477377
- GPX3: ExTRI2; PMID 25478210, 19850916
- GPX4: ExTRI2 (6 up, 1 down); PMID 35703725, 34965724, 36147466, 37776648
- GRHPR (glyoxylate and hydroxypyruvate reductase): ExTRI2, NTNU Curated; PMID 15840574
- GRIN2A: ExTRI2; PMID 23972989
- GSTA2 (glutathione S-transferase alpha 2): ExTRI2; PMID 15150131
- GSTK1: ExTRI2; PMID 15150131
- GYS2: ExTRI2, NTNU Curated (4 up, 0 down); PMID 17437057, 32961782
- HAL (histidine ammonia-lyase): ExTRI2; PMID 23761645, 32741898
- HAS2: ExTRI2 (4 up, 0 down); PMID 22024046
- HBD: ExTRI2; PMID 25312644
- HDC: ExTRI2; PMID 32741898
- HILPDA: ExTRI2; PMID 24876382, 30547786
- HLA-C: ExTRI2; PMID 35173763
- HMGCS2: ExTRI2, NTNU Curated, DoRothEA_A (25 up, 1 down); PMID 9464279, 19710929, 20124434, 7913466, 9882632, 32734614, 22237054, 34944058 and 24 more
- HMOX1: ExTRI2, TRRUST, NTNU Curated (28 up, 6 down); PMID 17413033, 20368269, 20709802, 24447094, 28382863, 21412771, 23967745, 24046187 and 9 more
- HOXB7: ExTRI2 (2 up, 0 down); PMID 32534105
- HSD17B11 (hydroxysteroid 17-beta dehydrogenase 11): ExTRI2; PMID 17714510
- HSD17B3: ExTRI2; PMID 9771468
- HSD17B4: ExTRI2, GEREDB (3 up, 0 down); PMID 10343282, 17633467
- HTT: ExTRI2; PMID 9556573, 9723896
- IBSP: ExTRI2; PMID 31680002
- IFIT1: ExTRI2; PMID 26449539
- IFIT2: ExTRI2; PMID 26449539
- IFIT3: ExTRI2; PMID 26449539
- IFITM1: ExTRI2; PMID 26449539
- IFNB1: ExTRI2, NTNU Curated (4 up, 0 down); PMID 22654113, 26802138
- IGF1: ExTRI2, NTNU Curated (3 up, 0 down); PMID 21245137, 11735249, 23053988
- IGFBP2: ExTRI2 (6 up, 1 down); PMID 27009398, 25695641
- IGKV4-1: ExTRI2; PMID 12456495
- IL10: ExTRI2, GEREDB (7 up, 1 down); PMID 20671959, 35483573, 12236317, 19782605, 23804447, 23160450, 35963510, 36244543
- IL1A: ExTRI2; PMID 25828101, 20131406
- IL1R1: ExTRI2; PMID 12198646
- IL1RN: ExTRI2, CytReg, GEREDB (9 up, 0 down); PMID 16572457, 17321000, 22117073, 19526847, 34632302
- IL2: ExTRI2, NTNU Curated (3 up, 2 down); PMID 12296295, 21509781, 11089900, 11374025, 12816998
- IL4: ExTRI2, GEREDB (5 up, 1 down); PMID 12471112, 19299749, 11884448, 19782605, 15100326, 31732996
- IL5: ExTRI2, GEREDB; PMID 19299749
- INS: ExTRI2 (2 up, 1 down); PMID 21540177, 14749269, 28282585, 25044225, 14677049
- INSIG1: ExTRI2 (3 up, 0 down); PMID 19248225, 17126302
- IVL: ExTRI2 (2 up, 0 down); PMID 10951268, 11348458
- KCND2: ExTRI2; PMID 18482733
- KIF5A: ExTRI2; PMID 38028604
- KLF4: ExTRI2, NTNU Curated; PMID 23275339
- KLK15: ExTRI2, NTNU Curated (2 up, 0 down); PMID 7776972, 8391237, 16936205, 16890192, 18797151, 25255786
- KRT1: ExTRI2; PMID 10965849, 11389700
- KRT23: ExTRI2 (3 up, 0 down); PMID 30697791, 28774777
- KRT79: ExTRI2 (3 up, 0 down); PMID 36796223
- LAMP2: ExTRI2 (2 up, 0 down); PMID 34284164, 36263378
- LDLR: ExTRI2, GEREDB, NTNU Curated (6 up, 1 down); PMID 18852694, 22593575, 23417480, 27896050, 17126302, 26443862, 15878692, 34699252 and 2 more
- LGALS4: ExTRI2; PMID 19710929
- LIPA: ExTRI2 (3 up, 0 down); PMID 31505261, 31330253
- LIPC: ExTRI2; PMID 19425605, 35483451
- LIPE: ExTRI2 (2 up, 1 down); PMID 36805544, 18288265, 30149370, 24022867
- LIPG (lipase G, endothelial type): ExTRI2; PMID 18288265, 24022867
- LMF1: ExTRI2; PMID 22622461
- LPCAT3: ExTRI2 (2 up, 0 down); PMID 12771043, 18195019, 11551940, 27913621
- LPIN2: ExTRI2; PMID 23967086, 19805517
- LPL: ExTRI2, TRRUST, TFactS, GEREDB, NTNU Curated, DoRothEA_A (48 up, 5 down); PMID 10634806, 14960661, 10774955, 12042669, 9226459, 8895578, 12208475, 15713663 and 38 more
- LXN: ExTRI2; PMID 35210404
- LY6D: ExTRI2 (7 up, 0 down); PMID 19772884, 11444527, 21437216, 12771043, 11551940, 21352884
- MAFA: ExTRI2, GEREDB (2 up, 0 down); PMID 19039651
- MAN1C1 (mannosidase alpha class 1C member 1): ExTRI2; PMID 27920474
- MAP1LC3B: ExTRI2; PMID 37689723
- MAP2: ExTRI2 (2 up, 0 down); PMID 30157453, 17683485
- MAPK1: ExTRI2 (2 up, 1 down); PMID 25881202, 37689723, 20043140
- MBL2: ExTRI2, NTNU Curated (5 up, 0 down); PMID 23711995, 22215653, 19710929
- MCUB: ExTRI2 (2 up, 0 down); PMID 33303689
- ME1: ExTRI2 (2 up, 0 down); PMID 27071702, 27042269, 36176635, 23567314, 31357780, 27110435
- MFN2: ExTRI2 (3 up, 0 down); PMID 35318101, 31281507, 37226722, 37994595
- MFSD2A: ExTRI2, GOA (2 up, 0 down); PMID 23209793, 30866796
- MGLL: ExTRI2, NTNU Curated (2 up, 0 down); PMID 18288265, 11551940
- MIR15B: ExTRI2; PMID 30949394
- MIR200C: ExTRI2, NTNU Curated (3 up, 0 down); PMID 22100809
- MLYCD: ExTRI2, TRRUST, TFactS, GEREDB, NTNU Curated (9 up, 0 down); PMID 16434556, 11734553, 15292029, 14641110, 11171602, 18487439, 34458345, 23211317 and 2 more
- MME (membrane metalloendopeptidase): ExTRI2; PMID 33354204
- MOGAT1: ExTRI2; PMID 30610082, 27611931
- MTHFR: ExTRI2; PMID 16439690
- MUC1: ExTRI2, NTNU Curated (2 up, 0 down); PMID 15572671
- MYC: ExTRI2, DoRothEA_A (6 up, 1 down); PMID 30565681, 35479397, 12649303, 34081146, 9707502, 30697791, 34081128, 17466258 and 1 more
- MYCN: ExTRI2; PMID 9917524
- MYH6: ExTRI2 (2 up, 0 down); PMID 17467307, 17439719
- MYL2: ExTRI2, TFactS, GEREDB (5 up, 0 down); PMID 17951219, 11871124, 17467307, 17439719
- MYL7: ExTRI2, GEREDB (2 up, 0 down); PMID 17951219
- NANOG: ExTRI2 (3 up, 0 down); PMID 30486372
- NEUROD1: ExTRI2; PMID 30157453
- NFE2L2: ExTRI2 (4 up, 1 down); PMID 30031228, 36674831, 34799468, 31781348, 37332337
- NFKBIA: ExTRI2, TRRUST, TFactS, GEREDB, NTNU Curated, DoRothEA_A (16 up, 2 down); PMID 14976045, 11981037, 12393563, 14713228, 10980195, 19438714, 12878589, 22675338

Regulator: PPARA (peroxisome proliferator activated receptor alpha)
